Possible Homo sapiens genes, matched automatically to the figure's text: ADCY1, ADCY2, ADCY3, ADCY5, ADCY6, ADCY7, ADCY8, ADCY9, ADCY4, ADCY10, PNMA2, ANP32A, MAZ, MPL, TRIM54

Caption: Recycling pathway of murein turnover products in E. coli. During growth, lytic transglycosylases together with d,d-endopeptidases release monomeric 1,6-anhydromuropeptides in the periplasm, which are mostly tripeptide derivatives due to the presence of a l,d-carboxypeptidase. The turnover products can enter two different metabolic pathways. In one case, they are first degraded by an amidase (AmiA) () in the periplasm to the disaccharide and the peptide, which can be transported into the cell by the general oligopeptide transport system (Opp) () or the specific murein peptide permease (Mpp) (). The fate of the sugars is not well established. Alternatively, the turnover products can be taken up by the cell through the AmpG transporter, which accepts intact muropeptides (, ). In the cytoplasm, the muropeptides are further degraded by an amidase (AmpD) with a specificity for 1,6-anhydromuropeptides (, ) and an N-acetylglucosaminidase (), yielding free tripeptides, anhydro-MurNAc, and GlcNAc. The intermediate 1,6-anhydro-N-acetylmuramyltripeptide functions as an inducer of AmpC β-lactamases by interacting with the AmpR regulator (). The tripeptide can be reused directly for the synthesis of murein precursor molecules. A specific tripeptide ligase (Mpl) () forms UDPMurNAc tripeptide, which is a normal intermediate of the de novo murein biosynthetic pathway. Accordingly, a d-Ala–d-Ala dipeptide is linked to the tripeptide intermediate. The resulting UDPMurNAc-pentapeptide is then translocated to undecaprenyl phosphate, yielding the lipid I precursor that is supplemented by the addition of GlcNAc from UDPGlcNAc to the final lipid II precursor, the bactoprenol-linked disaccharide-pentapeptide. After its translocation to the periplasmic side of the membrane, the precursor is inserted into the murein sacculus by transpeptidation and transglycosylation reactions catalyzed by the high-molecular-weight PBP1A, PBP1B, PBP1C, PBP2, and PBP3. The released undecaprenyl pyrophosphate is hydrolyzed to undecaprenyl phosphate before it can enter a new cycle.
Paper: Growth of the Stress-Bearing and Shape-Maintaining  Murein Sacculus of Escherichia coli. Joachim-Volker Höltje. Microbiol Mol Biol Rev. 1998 Mar;62(1):181-203. PMC98910, FIG. 5
Pathway figure: Recycling pathway of murein turnover products in E
